1-propenylsulfenate (cpd25637) in ModelSEED biochemistry

formula C3H6OS, charge 0, mass 90.0; SMILES C/C=C/SO; InChIKey MJPOWQTYEJVYKF-NSCUHMNNSA-N

Synonyms: (E)-1-propenylsulfenate; (E)-1-propenylsulfenic acid; (E)-prop-1-en-1-SO-peroxol; (E) 1-propenylsulfenate; (E) 1-propenylsulfenic acid; (E)-S-prop-1-en-1-ylthiohydroperoxide; 1-propenylsulfenic acid; trans-1-propenylsulfenate

MetaCyc CPD-9304; ChEBI 183057

Formed in:
- H2O + PRENSCO <=> NH3 + Pyruvate + 1-propenylsulfenate (rxn25225, EC 4.4.1.4)
- PRENSCO <=> Dehydroalanine + 1-propenylsulfenate (rxn47872)
- S-[(E)-Prop-1-enyl]-L-cysteine S-oxide <=> Dehydroalanine + 1-propenylsulfenate (rxn56695)
Consumed in:
- 1-propenylsulfenate <=> Thiopropanal S-oxide (rxn25227, EC 5.3.99.M1)
- 2 1-propenylsulfenate => H2O + thiosulfinate (rxn25228)